iSDY_1059: Reactions with no subsystem
Organism: Shigella dysenteriae Sd197
12 reactions and 15 genes.

1. Diguanylate cyclase
   2 GTP -> Cyclic diguanosine monophosphate + 2 Diphosphate  (cytosol)
   Genes: yaiC [SDY_0358] or SDY_1629 or SDY_1684 or SDY_1050 or dosC

2. Choline dehydrogenase, EC 1.1.1.1
   Choline + NAD+ -> Betaine aldehyde + H+ + NADH  (cytosol)
   Genes: adhE [SDY_1295]

3. LPS heptose kinase II (LPS core synthesis)
   ATP + Heptosyl-phospho-heptosyl-heptosyl-kdo2-lipidA -> ADP + H+ + Phospho-heptosyl-phospho-heptosyl-heptosyl-kdo2-lipidA  (cytosol)
   Genes: rfaY [SDY_4057]

4. Glucosyltransferase II (LPS core synthesis)
   Galactosyl-glucosyl-inner core oligosaccharide lipid A + UDPglucose -> Glucosyl-galactosyl-glucosyl-inner core oligosaccharide lipid A + H+ + UDP  (cytosol)
   Genes: rfaI [SDY_4059]

5. Glucosyltransferase III (LPS core synthesis)
   Glucosyl-galactosyl-glucosyl-inner core oligosaccharide lipid A + UDPglucose -> Glucosyl-glucosyl-galactosyl-glucosyl-inner core oligosaccharide lipid A + H+ + UDP  (cytosol)
   Genes: waaW [SDY_4056]

6. 2,3-dehydroadipyl-CoA hydratase, EC 4.2.1.17
   2,3-dehydroadipyl-CoA + H2O -> (3S)-3-Hydroxyadipyl-CoA  (cytosol)
   Genes: fadB [SDY_3899] or SDY_2542

7. L-sorbosone dehydrogenase
   NADP+ + D-Sorbitol 6-phosphate -> H+ + NADPH + Sorbose 1-phosphate  (cytosol)
   Genes: SDY_4317

8. Beta-fructofuranosidase, EC 3.2.1.26
   H2O + Sucrose 6-phosphate -> D-Fructose + D-Glucose 6-phosphate  (cytosol)
   Genes: SDY_2558

9. URFGTT, EC 2.1.1.163, 2.1.1.201
   2-Octaprenyl-6-methoxy-1,4-benzoquinone + S-Adenosyl-L-methionine -> 2-Octaprenyl-3-methyl-6-methoxy-1,4-benzoquinone + S-Adenosyl-L-homocysteine + H+  (cytosol)
   Genes: ubiE [SDY_3910]

10. Raffinose hydrolyzing enzyme, EC 3.2.1.26
   H2O + Raffinose C18H32O16 -> D-Fructose + Melibiose  (cytosol)
   Genes: SDY_2558

11. (S)-Malate:(acceptor) oxidoreductase, EC 1.1.5.4
   FAD + L-Malate -> FADH2 + Oxaloacetate  (cytosol)
   Genes: yojH [SDY_0866]

12. S-adenosylmethione:2-demethylmenaquinone methyltransferase
   2-Demethylmenaquinone 8 + S-Adenosyl-L-methionine -> S-Adenosyl-L-homocysteine + H+ + Menaquinone 8  (cytosol)
   Genes: ubiE [SDY_3910]

Genes: yaiC, SDY_1629, SDY_1684, SDY_1050, dosC, adhE, rfaY, rfaI, fadB, SDY_2542, SDY_4317, SDY_2558, waaW, ubiE, yojH